MNXR130876: memapsin 2

Reaction: Arg-Glu(5-[(2-aminoethyl)amino]-naphthalene-1-sulfonic acid)-Glu-Val-Asn-Leu + Asp-Ala-Glu-Phe-Lys(4-(4-dimethylaminophenylazo)benzoic acid)-Arg = Arg-Glu(5-[(2-aminoethyl)amino]-naphthalene-1-sulfonic acid)-Glu-Val-Asn-Leu-Asp-Ala-Glu-Phe-Lys(4-(4-dimethylaminophenylazo)benzoic acid)-Arg + H2O
Not balanced or not checked.
EC numbers: 3.4.23.46 (memapsin 2)

The same reaction in each source database:
- SABIO-RK 11876: H2O + Arg-Glu(5-[(2-aminoethyl)amino]-naphthalene-1-sulfonic acid)-Glu-Val-Asn-Leu-Asp-Ala-Glu-Phe-Lys(4-(4-dimethylaminophenylazo)benzoic acid)-Arg = Asp-Ala-Glu-Phe-Lys(4-(4-dimethylaminophenylazo)benzoic acid)-Arg + Arg-Glu(5-[(2-aminoethyl)amino]-naphthalene-1-sulfonic acid)-Glu-Val-Asn-Leu
